Oncogenes versus tumour suppressor genes in glioblastoma
Molecular diversity in isocitrate dehydrogenase-wild-type glioblastoma. Jawad Fares, et al. Brain Commun. 2024;6(2). PMC11032202, F3

Oncogenes versus tumour suppressor genes in glioblastoma. EGFR is frequently mutated in glioblastoma and constitutively activates several signalling pathways, inhibits apoptotic cell death and increases growth and invasiveness of glioblastoma cells. PDGF and PDGFR are overexpressed in glioblastomas, particularly, PDGFRA. The overexpression of PDGFRA is associated with more aggressive phenotypes and poorer survival outcomes. The NF1 gene encodes neurofibromin, which inhibits the RAS/MAPK signalling pathway. Inactivation of two NF1 alleles is required for glioma formation. Vascular endothelial growth factor receptor (VEGFR), KRAS (Kirsten rat sarcoma), RAS (rat sarcoma), RAF (rapidly accelerated fibrosarcoma), MEK (mitogen-activated protein kinase), ERK (extracellular signal-regulated kinase), PI3K (phosphoinositide 3-kinase), AKT (protein kinase B), PTEN (phosphatase and tensin homolog), BCL-XL (B-cell lymphoma-extra large), RB1 (retinoblastoma 1), MYC (myelocytomatosis oncogene), GAP (GTPase-activating protein), GDP (guanosine diphosphate), GTP (guanosine triphosphate) and GEF (guanine nucleotide exchange factor)

Possible Homo sapiens genes, matched automatically to the figure's text: EGFR, PIK3CA, PTEN, CDKN2A, TP53, RB1, MYC, NF1
